SPAG8 (sperm associated antigen 8)
Signalling relations curated in SPIKE. Organism: Homo sapiens.

Interacts with: UBQLN4 (IP) [PMID 16713569]